dinoseb
Danio rerio, Comparative Toxicogenomics Database, MeSH C018527

Dinoseb results in decreased expression of mRNA:
- cox4i1, CXCL1, hadh, mmp9, sod1 (PMID 35500749)

Dinoseb results in increased expression of mRNA:
- igf1, igf2a, shda, tlr5a, tlr5b (PMID 35500749)

Effects on cell and tissue processes:
- dinoseb results in decreased larval locomotory behavior, in Embryo, Nonmammalian (PMID 35500749)
- dinoseb results in increased negative regulation of cellular respiration, in Embryo, Nonmammalian (PMID 35500749)
